Crigler-Najjar syndrome
KEGG disease H02054
Category: Inherited metabolic disorder

Crigler-Najjar (CN) syndrome is a familial unconjugated hyperbilirubinemia. It is caused by deficiency of bilirubin-UDP-glucuronosyltransferase (UGT1A1) which is involved in the detoxification of bilirubin. There are two forms of CN. CN-1 is characterized by almost complete absence of UGT1A1 enzyme activity. Left untreated, CN-1 almost invariably results in death from bilirubin encephalopathy (kernicterus). CN-2 is characterized by intermediate levels of hyperbilirubinemia, due to a severe, but incomplete lack of UGT1A1 activity.

## Genes
- UGT1A1 (UDP glucuronosyltransferase family 1 member A1)

## Pathways
- Porphyrin metabolism (hsa00860)

## Parent group
- Hyperbilirubinemia

## Classification
- Human diseases in ICD-11 classification > 05 Endocrine, nutritional or metabolic diseases > Metabolic disorders > Inborn errors of metabolism > 5C58  Inborn errors of porphyrin or heme metabolism

## Cross-references
- ICD-11: 5C58.00
- MeSH: D003414
- OMIM: 218800 606785

## References
- Costa E. Hematologically important mutations: bilirubin UDP-glucuronosyltransferase gene mutations in Gilbert and Crigler-Najjar syndromes. Blood Cells Mol Dis 36:77-80 (2006) doi:10.1016/j.bcmd.2005.10.006
- Kadakol A et al. Genetic lesions of bilirubin uridine-diphosphoglucuronate glucuronosyltransferase (UGT1A1) causing Crigler-Najjar and Gilbert syndromes: correlation of genotype to phenotype.
- Ritter JK et al. Identification of a genetic alteration in the code for bilirubin UDP-glucuronosyltransferase in the UGT1 gene complex of a Crigler-Najjar type I patient. J Clin Invest 90:150-5 (1992) PMID:1634606
